Organism: Homo sapiens
Source: GPCRdb, functional category of intercellular communication
Parent category: receptor

Members (30):
ACKR1, ACKR2, ACKR3, ACKR4, CCR1, CCR10, CCR2, CCR3, CCR4, CCR5, CCR6, CCR7, CCR8, CCR9, CCRL2, CMKLR1, CMKLR2, CX3CR1, CXCR1, CXCR2, CXCR3, CXCR4, CXCR5, CXCR6, FSHR, LHCGR, PROKR1, PROKR2, TSHR, XCR1

Category: class a rhodopsin protein